FKBPL (FK506 binding protein like)
Signalling relations curated in SPIKE. Organism: Homo sapiens.

Upstream: ATM regulates (effect not stated) FKBPL by phosphorylation [Matsuoka 2007, PMID 17525332]
Interacts with: UNC119 (IP) [PMID 16169070]